Reaction: Phenylalanyl-Tyrosinyl-Glutamine (MNXM744846) [side 1] = Phenylalanyl-Tyrosinyl-Glutamine (MNXM744846) [side 2]
Mass and charge balanced. Transport between compartments.
Compounds:
- Phenylalanyl-Tyrosinyl-Glutamine (MNXM744846; biggM:phetyrgln), C23H28N4O6, charge 0, SMILES NC(=O)CC[C@@H](NC(=O)[C@H](CC1=CC=C(O)C=C1)NC(=O)[C@H](N)CC1=CC=CC=C1)C(=O)O

The same reaction in each source database:
- BiGG: Phenylalanyl-Tyrosinyl-Glutamine [model boundary] = Phenylalanyl-Tyrosinyl-Glutamine [extracellular]

Names: Exchange of PhetyrGln

Source identifiers: BiGG EX_phetyrgln_e
MetaNetX MNXR157034
